Pathway figure: Bio-Cy’s photoimmunotherapy, depicting a self -amplifying cascade of pyroptosis and cGAS-STING activation fueling a potent antitumor immune response
Paper: Leveraging the crosstalk between cGAS-STING and pyroptosis by nanomedicine to enhance antitumor immunity. Yumin Wang, et al. J Nanobiotechnology. 2026;24(NA). PMC13227771, F6
Text mining of the figure suggests these Homo sapiens genes: HMGB1, IRF3, GSDME, CGAS

Caption: Schematic of Bio-Cy’s photoimmunotherapy, depicting a self -amplifying cascade of pyroptosis and cGAS-STING activation fueling a potent antitumor immune response. The unimolecular photosensitizer Bio-Cy induces lysosomal rupture via Type I photodynamic action, leading to calcium-mediated mitochondrial damage. This activates caspase-3, which cleaves GSDME to trigger pyroptosis. Pyroptotic cell death releases mtDNA, which activates the cGAS-STING pathway, driving type I interferon production. Lysosomal disruption concurrently inhibits protective autophagy, preventing clearance of damaged mitochondria and further amplifying both pyroptosis and STING signaling. This self-reinforcing cycle enhances DC maturation and T-cell infiltration, effectively converting “cold” tumors into “hot” ones
